phospholipase D
Rhea reaction RHEA:14445

Enzyme classification: EC 3.1.4.4, phospholipase D
Equation: a 1,2-diacyl-sn-glycero-3-phosphocholine + H2O = a 1,2-diacyl-sn-glycero-3-phosphate + choline + H(+)
Left side:
- a 1,2-diacyl-sn-glycero-3-phosphocholine [1,2-diacyl-sn-glycero-3-phosphocholine]: CHEBI:57643; formula C10H18NO8PR2, charge 0; SMILES [1*]C(=O)OC[C@H](COP(=O)([O-])OCC[N+](C)(C)C)OC([2*])=O
- H2O [water]: CHEBI:15377; formula H2O, charge 0; SMILES O
Right side:
- a 1,2-diacyl-sn-glycero-3-phosphate [1,2-diacyl-sn-glycerol 3-phosphate(2−)]: CHEBI:58608; formula C5H5O8PR2, charge -2; SMILES [1*]C(=O)OC[C@H](COP(=O)([O-])[O-])OC([2*])=O
- choline: CHEBI:15354; formula C5H14NO, charge 1; SMILES C[N+](C)(C)CCO
- H(+) [hydron]: CHEBI:15378; formula H, charge 1; SMILES [H+]
Reaction SMILES (left to right): [1*]C(=O)OC[C@]([H])(COP(=O)([O-])OCC[N+](C)(C)C)OC([2*])=O.[H]O[H]>>[1*]C(=O)OC[C@H](COP(=O)([O-])[O-])OC([2*])=O.C[N+](C)(C)CCO.[H+]
Status: approved, chemically balanced.
Gene Ontology function: GO:0004630 D-type glycerophospholipase activity
Cross-references: MetaCyc PHOSCHOL-RXN; KEGG R01310
General form of 2 reaction(s):
- 1,2-didecanoyl-sn-glycero-3-phosphocholine + H2O = 1,2-didecanoyl-sn-glycero-3-phosphate + choline + H(+) (RHEA:41412)
- 1,2-dioctanoyl-sn-glycero-3-phosphocholine + H2O = 1,2-dioctanoyl-sn-glycero-3-phosphate + choline + H(+) (RHEA:41416)

Enzymes curated in Swiss-Prot (58 proteins, 34 organisms):
- Arabidopsis thaliana (Mouse-ear cress): PLDBETA2, Phospholipase D beta 2 (O23078; by similarity); PLDALPHA3, Phospholipase D alpha 3 (P58766; by similarity); PLDBETA1, Phospholipase D beta 1 (P93733; experimental; PMID:10441386, PMID:9054397, PMID:9353280); PLDALPHA1, Phospholipase D alpha 1 (Q38882; experimental; PMID:10441386, PMID:9353280); PLDDELTA, Phospholipase D delta (Q9C5Y0; experimental; PMID:11706190, PMID:12397060); PLDALPHA4, Phospholipase D alpha 4 (Q9C888; by similarity); PLDZETA1, Phospholipase D zeta 1 (Q9LRZ5; experimental; PMID:11891260); PLPZETA2, Phospholipase D zeta 2 (Q9M9W8; experimental; PMID:11891260); PLDALPHA2, Phospholipase D alpha 2 (Q9SSQ9; by similarity); PLDGAMMA2, Phospholipase D gamma 2 (Q9T051; experimental; PMID:17098468); PLDGAMMA3, Phospholipase D gamma 3 (Q9T052; by similarity); PLDGAMMA1, Phospholipase D gamma 1 (Q9T053; experimental; PMID:10441386, PMID:17098468, PMID:9353280)
- Carica papaya (Papaya): PLD1, Phospholipase D alpha 1 (P86387; experimental; PMID:22450361)
- Homo sapiens (Human): PLD2, Phospholipase D2 (O14939; physiological direction left-to-right; experimental; PMID:9582313); PLD1, Phospholipase D1 (Q13393; physiological direction left-to-right; experimental; PMID:25936805, PMID:8530346, PMID:9582313); ENPP2, Autotaxin (Q13822; physiological direction left-to-right; experimental; PMID:12176993)
- Mus musculus (Mouse): Pld2, Phospholipase D2 (P97813; physiological direction left-to-right; experimental; PMID:21085684); Enpp2, Autotaxin (Q9R1E6; physiological direction left-to-right; by similarity); Pld1, Phospholipase D1 (Q9Z280; physiological direction left-to-right; experimental; PMID:9395408)
- Rattus norvegicus (Rat): Pld1, Phospholipase D1 (P70496; physiological direction left-to-right; by similarity); Pld2, Phospholipase D2 (P70498; physiological direction left-to-right; experimental; PMID:9111050); Enpp2, Autotaxin (Q64610; physiological direction left-to-right; by similarity)
- Rickettsia conorii (strain ATCC VR-613 / Malish 7): pld, Phospholipase D (Q92G53; experimental; PMID:14593584)
- Schizosaccharomyces pombe (strain 972 / ATCC 24843) (Fission yeast): pld1, Phospholipase D1 (Q09706; experimental; PMID:20579106)
- Streptomyces antibioticus: Phospholipase D (Q53728; physiological direction left-to-right and right-to-left; experimental)
- Streptomyces chromofuscus: pld, Phospholipase D (Q8KRU5; experimental; PMID:12441393)
- Vaccinia virus (strain Western Reserve) (VACV) (Vaccinia virus (strain WR)): OPG057, Envelope phospholipase OPG057 (P04021; physiological direction left-to-right; experimental; PMID:9405398)
- Bos taurus (Bovine): ENPP2, Autotaxin (A1A4K5; physiological direction left-to-right; by similarity); PLD2, Phospholipase D2 (Q0V8L6; physiological direction left-to-right; by similarity)
- Brassica oleracea var. capitata (Cabbage): PLD1, Phospholipase D alpha 1 (O82549); PLD2, Phospholipase D alpha 2 (P55939)
- Caenorhabditis elegans: F09G2.8, Probable phospholipase D F09G2.8 (O17405)
- Cricetulus griseus (Chinese hamster) (Cricetulus barabensis griseus): PLD1, Phospholipase D1 (O08684)
- Cynara cardunculus (Cardoon): PLD1, Phospholipase D alpha 1 (Q70EW5; by similarity)
- Dictyostelium discoideum (Social amoeba): pldY, Phospholipase D Y (Q54K50); pldZ, Phospholipase D Z (Q54SA1); pldA, Phospholipase D A (Q54UK0); pldB, Phospholipase D B (Q54WR4); pldC, Phospholipase D C (Q54Z25)
- Monkeypox virus (MPXV): OPG057, Envelope phospholipase OPG057 (A0A7H0DN30; physiological direction left-to-right; by similarity)
- Nicotiana tabacum (Common tobacco): PLD1, Phospholipase D alpha 1 (P93400)
- Oryza sativa subsp. japonica (Rice): PLD2, Phospholipase D alpha 2 (P93844); PLD1, Phospholipase D alpha 1 (Q43007)
- Phytophthora infestans (Potato late blight agent) (Botrytis infestans): PLD, Phospholipase D (Q5BMR2; curator inference)
- Ricinus communis (Castor bean): PLD1, Phospholipase D alpha 1 (Q41142)
- Rickettsia bellii (strain RML369-C): pld, Phospholipase D (Q1RK58)
- Rickettsia felis (strain ATCC VR-1525 / URRWXCal2) (Rickettsia azadi): pld, Phospholipase D (Q4UJZ1)
- Rickettsia prowazekii (strain Madrid E): pld, Phospholipase D (Q9ZCD8)
- Rickettsia typhi (strain ATCC VR-144 / Wilmington): pld, Phospholipase D (Q68VT0)
- Saccharomyces cerevisiae (strain ATCC 204508 / S288c) (Baker's yeast): SPO14, Phospholipase D1 (P36126)
- Spuriopimpinella brachycarpa (Chamnamul) (Pimpinella brachycarpa): PLD1, Phospholipase D alpha 1 (O04883)
- Vaccinia virus (strain Ankara) (VACV): OPG057, Envelope phospholipase OPG057 (O57179; physiological direction left-to-right; by similarity)
- Vaccinia virus (strain Copenhagen) (VACV): OPG057, Envelope phospholipase OPG057 (P20638; physiological direction left-to-right; by similarity)
- Vaccinia virus (strain IHD-J) (VACV): OPG057, Envelope phospholipase OPG057 (P26653; physiological direction left-to-right; by similarity)
- Vaccinia virus (strain L-IVP) (VACV): OPG057, Envelope phospholipase OPG057 (P29885; physiological direction left-to-right; by similarity)
- Variola virus (isolate Human/India/Ind3/1967) (VARV) (Smallpox virus): OPG057, Envelope phospholipase OPG057 (P33815; physiological direction left-to-right; by similarity)
- Vigna unguiculata (Cowpea): PLD1, Phospholipase D alpha 1 (O04865)
- Zea mays (Maize): PLD1, Phospholipase D alpha 1 (Q43270)

Literature: PMID:10818442, PMID:12441393
